Type: protein
Organism: Homo sapiens

Targets:
- [this protein] up-regulates the activity of NCOR2 by binding. PMID 19237537
- [this protein] down-regulates the activity of NR5A1 by binding. PMID 19237537

Regulator: NR0B1
Identifier: P51843
Protein name: Nuclear receptor subfamily 0 group B member 1